# glycogen phosphorylase-limit dextrin α-1,6-glucohydrolase (Glycogen debranching enzyme, glgX, UniProt P15067)

Organism: Escherichia coli K-12
EC: 3.2.1.-

## Reactions catalysed
Dextrin + Water => debranched limit dextrin + Maltotetraose

## Function
Involved in catalytic activity. Hydrolyzes the alpha-1,6-glucosidic linkages in glycogen which has first been partially depolymerized by phosphorylase. Shows only very little activity with native glycogen.